Cntfr
Organism: Mus musculus
Protein name: Ciliary neurotrophic factor receptor subunit alpha

Ligands in cell-cell communication lists:
Clcf1 (Cardiotrophin-like cytokine factor 1): listed by Baccin 2020, Cain 2020, CellTalkDB, ConnectomeDB2025, Ding 2016, NicheNet v1, OmniPath ligrecextra, Skelly 2018, Yuzwa 2016; inferred from the human pair; stimulation; Cytokine; secreted ligand; curators' verdict: incorrect; PMID 15450249, 11285233, 11294841, 10966616, 36930708
Cntf (Ciliary neurotrophic factor): listed by Baccin 2020, Cain 2020, CellTalkDB, ConnectomeDB2025, Ding 2016, NicheNet v1, OmniPath ligrecextra, Skelly 2018, Yuzwa 2016; inferred from the human pair; stimulation; Cytokine; secreted ligand; curators' verdict: not expressed; PMID 10812968, 16051226, 7810882, 8627290, 36930708, 20584990, 18775332, 8081242, 10966616, 23331499, 7539796
Crlf1 (Cytokine receptor-like factor 1): listed by ConnectomeDB2025, Ding 2016, NicheNet v1, OmniPath ligrecextra; inferred from the human pair; predicted; stimulation; PMID 10966616, 23355913, 26858303
App (Amyloid-beta precursor protein): listed by NicheNet v1; predicted
B1AQ85: listed by OmniPath ligrecextra; PMID 16713569, 16189514
B1AQ89: listed by OmniPath ligrecextra; PMID 16713569, 16189514
B1AQ90: listed by OmniPath ligrecextra; PMID 16713569, 16189514
Crlf1+Clcf1: listed by Baccin 2020; secreted ligand; curators' verdict: correct; PMID 16782820
Il6 (Interleukin-6): listed by NicheNet v1; predicted
Krtap4-7: listed by Baccin 2020; other ligand; curators' verdict: not expressed; PMID 16189514
Lif (Leukemia inhibitory factor): listed by NicheNet v1; predicted
Q9D732: listed by OmniPath ligrecextra; PMID 16713569, 16189514